a cis,cis-delta13,31-C50:2-[acp] (cpd28400) in ModelSEED biochemistry

formula C64H120N3O9PR2S, charge 0; SMILES *[NH2+][C@@H](COP(=O)([O-])OCC(C)(C)[C@@H](O)C(=O)NCCC(=O)NCCSC(=O)CCCCCCCCCCC/C=C\CCCCCCCCCCCCCCCC/C=C\CCCCCCCCCCCCCCCCCC)C(*)=O

Synonyms: cis-cis-D13-31-C50-2-ACPs

MetaCyc cis-cis-D13-31-C50-2-ACPs

Formed in:
- NADH + H+ + a trans-delta2-cis,cis-delta13,31-C50:3-[acp] <=> NAD + a cis,cis-delta13,31-C50:2-[acp] (rxn26540, EC 1.3.1.10, 1.3.1.al)
Consumed in:
- Malonyl-acyl-carrierprotein- + a cis,cis-delta13,31-C50:2-[acp] <=> CO2 + Holo-ACP-Synthases + a cis,cis-delta15,33-3-oxo-C52:2-[acp] (rxn26551, EC 2.3.1.179)
- Malonyl-acyl-carrierprotein- + a cis,cis-delta13,31-C50:2-[acp] <=> CO2 + ACP + a cis,cis-delta15,33-3-oxo-C52:2-[acp] (rxn40874)